Curated chemical-gene interactions, Comparative Toxicogenomics Database
Organism: Rattus norvegicus

The compound results in increased expression of mRNA:
- Ucp2 (PMID 11341955)

Interactions in context:
- Triiodothyronine promotes the reaction [the compound results in increased expression of UCP2 mRNA] (PMID 12588052)

Effects on cell and tissue processes:
- the compound results in increased vasodilation, in Uterus, Arterioles, Endothelium, Vascular (PMID 35642938)
- titanium dioxide inhibits the reaction [the compound results in increased vasodilation], in Uterus, Arterioles, Endothelium, Vascular (PMID 35642938)

Compound: carboprostacyclin (MeSH C026678)
